transmembrane (part 2 of 2)
Organism: Homo sapiens
Source: UniProt_location, locational category of intercellular communication

Members (5179):
1. OR10A5, OR10A6, OR10A7, OR10AC1, OR10AD1, OR10AG1, OR10C1, OR10D3, OR10D4P, OR10G2, OR10G3, OR10G4, OR10G6, OR10G7, OR10G8, OR10G9, OR10H1, OR10H2, OR10H3, OR10H4, OR10H5, OR10J1, OR10J3, OR10J4, OR10J5, OR10J6P, OR10K1, OR10K2, OR10P1, OR10Q1, OR10R2, OR10S1, OR10T2, OR10V1, OR10W1, OR10X1, OR10Z1, OR11A1, OR11G2, OR11H1, OR11H12, OR11H2, OR11H4, OR11H6, OR11H7, OR11L1, OR12D1, OR12D2, OR12D3, OR13A1
2. OR13C2, OR13C3, OR13C4, OR13C5, OR13C6P, OR13C7, OR13C8, OR13C9, OR13D1, OR13F1, OR13G1, OR13H1, OR13J1, OR14A16, OR14A2, OR14C36, OR14I1, OR14J1, OR14K1, OR14L1, OR1A1, OR1A2, OR1B1, OR1C1, OR1D2, OR1D4, OR1D5, OR1E1, OR1E2, OR1E3, OR1F1, OR1F12P, OR1F2P, OR1G1, OR1I1, OR1J1, OR1J2, OR1J4, OR1K1, OR1L1, OR1L3, OR1L4, OR1L6, OR1L8, OR1M1, OR1N1, OR1N2, OR1P1, OR1Q1, OR1S1
3. OR1S2, OR2A1, OR2A12, OR2A14, OR2A2, OR2A25, OR2A4, OR2A5, OR2A7, OR2AE1, OR2AG1, OR2AG2, OR2AJ1, OR2AK2, OR2AP1, OR2AT4, OR2B11, OR2B2, OR2B3, OR2B6, OR2B8, OR2C1, OR2C3, OR2D2, OR2D3, OR2F1, OR2F2, OR2G2, OR2G3, OR2G6, OR2H1, OR2H2, OR2I1, OR2J1, OR2J2, OR2J3, OR2K2, OR2L13, OR2L2, OR2L3, OR2L5, OR2L8, OR2M2, OR2M3, OR2M4, OR2M5, OR2M7, OR2S2, OR2T1, OR2T10
4. OR2T11, OR2T12, OR2T2, OR2T27, OR2T29, OR2T3, OR2T33, OR2T34, OR2T35, OR2T4, OR2T5, OR2T6, OR2T7, OR2T8, OR2V1, OR2V2, OR2W1, OR2W3, OR2W5P, OR2W6P, OR2Y1, OR2Z1, OR3A1, OR3A2, OR3A3, OR3A4P, OR4A15, OR4A16, OR4A47, OR4A4P, OR4A5, OR4A8, OR4B1, OR4C11, OR4C12, OR4C13, OR4C15, OR4C16, OR4C3, OR4C45, OR4C46, OR4C5, OR4C6, OR4D1, OR4D10, OR4D11, OR4D2, OR4D5, OR4D6, OR4D9
5. OR4E1, OR4E2, OR4F15, OR4F17, OR4F21, OR4F3, OR4F4, OR4F5, OR4F6, OR4K1, OR4K13, OR4K14, OR4K15, OR4K17, OR4K2, OR4K3, OR4K5, OR4L1, OR4M1, OR4M2, OR4M2B, OR4N2, OR4N4, OR4N4C, OR4N5, OR4P4, OR4Q2, OR4Q3, OR4S1, OR4S2, OR4X1, OR4X2, OR51A2, OR51A4, OR51A7, OR51B2, OR51B4, OR51B5, OR51B6, OR51C1, OR51D1, OR51E1, OR51E2, OR51F1, OR51F2, OR51G1, OR51G2, OR51H1, OR51I1, OR51I2
6. OR51J1, OR51L1, OR51M1, OR51Q1, OR51S1, OR51T1, OR51V1, OR52A1, OR52A4P, OR52A5, OR52B2, OR52B4, OR52B6, OR52D1, OR52E1, OR52E2, OR52E4, OR52E5, OR52E6, OR52E8, OR52H1, OR52I1, OR52I2, OR52J3, OR52K1, OR52K2, OR52L1, OR52L2P, OR52M1, OR52N1, OR52N2, OR52N4, OR52N5, OR52P1, OR52R1, OR52W1, OR52Z1P, OR56A1, OR56A3, OR56A4, OR56A5, OR56B1, OR56B2, OR56B4, OR5A1, OR5A2, OR5AC1, OR5AC2, OR5AK2, OR5AK3P
7. OR5AL1, OR5AN1, OR5AP2, OR5AR1, OR5AS1, OR5AU1, OR5B12, OR5B17, OR5B2, OR5B21, OR5B3, OR5BS1, OR5C1, OR5D13, OR5D14, OR5D16, OR5D18, OR5F1, OR5G3, OR5H1, OR5H14, OR5H15, OR5H2, OR5H6, OR5H8, OR5I1, OR5J2, OR5K1, OR5K2, OR5K3, OR5K4, OR5L1, OR5L2, OR5M1, OR5M10, OR5M11, OR5M3, OR5M8, OR5M9, OR5P2, OR5P3, OR5T1, OR5T2, OR5T3, OR5V1, OR5W2, OR6A2, OR6B1, OR6B2, OR6B3
8. OR6C1, OR6C2, OR6C3, OR6C4, OR6C6, OR6C65, OR6C68, OR6C70, OR6C74, OR6C75, OR6C76, OR6F1, OR6J1, OR6K2, OR6K3, OR6K6, OR6M1, OR6N1, OR6N2, OR6P1, OR6Q1, OR6S1, OR6T1, OR6V1, OR6X1, OR6Y1, OR7A10, OR7A17, OR7A2P, OR7A5, OR7C1, OR7C2, OR7D2, OR7D4, OR7E24, OR7G1, OR7G2, OR7G3, OR8A1, OR8B12, OR8B2, OR8B3, OR8B4, OR8B8, OR8D1, OR8D2, OR8D4, OR8G1, OR8G2P, OR8G3
9. OR8G5, OR8H1, OR8H2, OR8H3, OR8I2, OR8J1, OR8J2, OR8J3, OR8K1, OR8K3, OR8K5, OR8S1, OR8U1, OR8U3, OR8U8, OR8U9, OR9A1P, OR9A2, OR9A4, OR9G1, OR9G4, OR9G9, OR9H1, OR9I1, OR9K2, OR9Q1, OR9Q2, ORAI1, ORAI2, ORAI3, ORMDL1, ORMDL2, ORMDL3, OSBPL5, OSBPL8, OSCAR, OSMR, OST4, OSTC, OSTM1, OTOF, OTOP1, OTOP2, OTOP3, OXA1L, OXER1, OXGR1, OXTR, P2RX1, P2RX2
10. P2RX3, P2RX4, P2RX5, P2RX6, P2RX7, P2RY1, P2RY10, P2RY11, P2RY12, P2RY13, P2RY14, P2RY2, P2RY4, P2RY6, P2RY8, P4HTM, PACC1, PAG1, PAM, PANX1, PANX2, PANX3, PAPPA-AS1, PAQR3, PAQR4, PAQR5, PAQR6, PAQR7, PAQR8, PAQR9, PARL, PARM1, PARP16, PCDH1, PCDH10, PCDH11X, PCDH11Y, PCDH12, PCDH15, PCDH17, PCDH18, PCDH19, PCDH20, PCDH7, PCDH8, PCDH9, PCDHA1, PCDHA10, PCDHA11, PCDHA12
11. PCDHA13, PCDHA2, PCDHA3, PCDHA4, PCDHA5, PCDHA6, PCDHA7, PCDHA8, PCDHA9, PCDHAC1, PCDHAC2, PCDHB1, PCDHB10, PCDHB11, PCDHB12, PCDHB13, PCDHB14, PCDHB15, PCDHB16, PCDHB18P, PCDHB2, PCDHB3, PCDHB4, PCDHB5, PCDHB6, PCDHB7, PCDHB8, PCDHB9, PCDHGA1, PCDHGA10, PCDHGA11, PCDHGA12, PCDHGA2, PCDHGA3, PCDHGA4, PCDHGA5, PCDHGA6, PCDHGA7, PCDHGA8, PCDHGA9, PCDHGB1, PCDHGB2, PCDHGB3, PCDHGB4, PCDHGB5, PCDHGB6, PCDHGB7, PCDHGC3, PCDHGC4, PCDHGC5
12. PCNX1, PCNX2, PCNX3, PCNX4, PCSK4, PCSK7, PDCD1, PDCD1LG2, PDE3A, PDE3B, PDGFRA, PDGFRB, PDPN, PDZD8, PDZK1IP1, PEAR1, PECAM1, PEDS1, PERP, PET100, PEX10, PEX11A, PEX11B, PEX11G, PEX12, PEX13, PEX14, PEX16, PEX2, PEX26, PEX3, PGAM5, PGAP1, PGAP2, PGAP3, PGAP4, PGAP6, PGRMC1, PGRMC2, PHEX, PHTF1, PHTF2, PIANP, PIEZO1, PIEZO2, PIGA, PIGB, PIGBOS1, PIGC, PIGF
13. PIGG, PIGK, PIGL, PIGM, PIGN, PIGO, PIGP, PIGQ, PIGR, PIGS, PIGT, PIGU, PIGV, PIGW, PIGX, PIGY, PIGZ, PIK3IP1, PILRA, PILRB, PINK1, PIP4P1, PIP4P2, PIRT, PISD, PKD1, PKD1L1, PKD1L2, PKD1L3, PKD2, PKD2L1, PKD2L2, PKDREJ, PKHD1, PKHD1L1, PLA2R1, PLAAT1, PLAAT2, PLAAT3, PLAAT4, PLB1, PLD3, PLD4, PLD5, PLD6, PLGRKT, PLLP, PLN, PLP1, PLP2
14. PLPP1, PLPP2, PLPP3, PLPP4, PLPP5, PLPP6, PLPP7, PLPPR1, PLPPR2, PLPPR3, PLPPR4, PLPPR5, PLSCR1, PLSCR2, PLSCR3, PLSCR4, PLVAP, PLXDC1, PLXDC2, PLXNA1, PLXNA2, PLXNA3, PLXNA4, PLXNB1, PLXNB2, PLXNB3, PLXNC1, PLXND1, PMEL, PMEPA1, PMIS2, PMP22, PNLDC1, PNPLA2, PNPLA3, PNPLA6, PNPLA7, PNPLA8, PODXL, PODXL2, POM121, POM121C, POMGNT1, POMGNT2, POMK, POMT1, POMT2, POPDC1, POPDC2, POPDC3
15. POR, PORCN, PPM1L, PPP1R3A, PPP1R3F, PRAF2, PREB, PRF1, PRIMA1, PRLHR, PRLR, PRNP, PROCR, PROKR1, PROKR2, PROM1, PROM2, PRPH2, PRR7, PRRG1, PRRG2, PRRG3, PRRG4, PRRT1, PRRT1B, PRRT2, PRRT3, PRRT4, PRSS8, PRTG, PSD2, PSEN1, PSEN2, PSENEN, PTAFR, PTCH1, PTCH2, PTCHD1, PTCHD3, PTCHD4, PTCRA, PTDSS1, PTDSS2, PTGDR, PTGDR2, PTGER1, PTGER2, PTGER3, PTGER4, PTGES
16. PTGES2, PTGFR, PTGFRN, PTGIR, PTGIS, PTH1R, PTH2R, PTK7, PTPN5, PTPRA, PTPRB, PTPRC, PTPRCAP, PTPRD, PTPRE, PTPRF, PTPRG, PTPRH, PTPRJ, PTPRK, PTPRM, PTPRN, PTPRN2, PTPRO, PTPRQ, PTPRR, PTPRS, PTPRT, PTPRU, PTPRZ1, PTRH2, PTTG1IP, PTTG1IP2, PVR, PVRIG, PXMP2, PXMP4, PXYLP1, QPCTL, QRFPR, QSOX1, QSOX2, RAB5IF, RABAC1, RAET1E, RAMP1, RAMP2, RAMP3, RARRES1, RCE1
17. RDH10, RDH11, RDH16, RDH5, RDH8, REELD1, REEP1, REEP2, REEP3, REEP4, REEP5, REEP6, RELL1, RELL2, RELT, RER1, RET, RETREG1, RETREG2, RETREG3, RFNG, RFT1, RGR, RGS9BP, RGSL1, RHAG, RHBDD1, RHBDD2, RHBDD3, RHBDF1, RHBDF2, RHBDL1, RHBDL2, RHBDL3, RHBG, RHCE, RHCG, RHD, RHEX, RHO, RHOT1, RHOT2, RIC3, RMDN2, RMDN3, RNASEK, RNF103, RNF112, RNF121, RNF122
18. RNF128, RNF13, RNF130, RNF133, RNF139, RNF144A, RNF144B, RNF145, RNF148, RNF149, RNF150, RNF152, RNF167, RNF170, RNF175, RNF180, RNF182, RNF183, RNF185, RNF186, RNF19A, RNF19B, RNF215, RNF217, RNF222, RNF223, RNF225, RNF228, RNF24, RNF26, RNF32-DT, RNF43, RNF5, RNFT1, RNFT2, ROBO1, ROBO2, ROBO3, ROM1, ROMO1, ROR1, ROR2, ROS1, RPN1, RPN2, RPP38-DT, RPRM, RPRML, RRBP1, RRH
19. RRP12, RTL1, RTN1, RTN2, RTN3, RTN4, RTP1, RTP2, RTP3, RTP4, RTP5, RUSF1, RXFP1, RXFP2, RXFP3, RXFP4, RXYLT1, RYK, RYR1, RYR2, RYR3, S1PR1, S1PR2, S1PR3, S1PR4, S1PR5, SACM1L, SAMD8, SAMM50, SARAF, SC5D, SCAI, SCAMP1, SCAMP2, SCAMP3, SCAMP4, SCAMP5, SCAP, SCARA3, SCARA5, SCARB1, SCARB2, SCARF1, SCARF2, SCART1, SCD, SCD5, SCIMP, SCN10A, SCN11A
20. SCN1A, SCN1B, SCN2A, SCN2B, SCN3A, SCN3B, SCN4A, SCN4B, SCN5A, SCN7A, SCN8A, SCN9A, SCNN1A, SCNN1B, SCNN1D, SCNN1G, SCO1, SCO2, SCTR, SDC1, SDC2, SDC3, SDC4, SDHC, SDHD, SDIM1, SDK1, SDK2, SDR16C5, SDR42E1, SEC11A, SEC11B, SEC11C, SEC22A, SEC22B, SEC22C, SEC61A1, SEC61A2, SEC61B, SEC61G, SEC62, SEC63, SECTM1, SEL1L, SEL1L2, SEL1L3, SELE, SELENOI, SELENOK, SELENOS
21. SELENOT, SELL, SELP, SELPLG, SEMA4A, SEMA4B, SEMA4C, SEMA4D, SEMA4F, SEMA4G, SEMA5A, SEMA5B, SEMA6A, SEMA6B, SEMA6C, SEMA6D, SERAC1, SERINC1, SERINC2, SERINC3, SERINC4, SERINC5, SERP1, SERP2, SERPINA9, SERTM1, SERTM2, SEZ6, SEZ6L, SEZ6L2, SFT2D1, SFT2D2, SFT2D3, SFXN1, SFXN2, SFXN3, SFXN4, SFXN5, SGCA, SGCB, SGCD, SGCE, SGCG, SGCZ, SGMS1, SGMS2, SGPL1, SGPP1, SGPP2, SHISA2
22. SHISA3, SHISA4, SHISA5, SHISA6, SHISA7, SHISA8, SHISA9, SHISAL1, SHISAL2A, SHISAL2B, SI, SIDT1, SIDT2, SIGIRR, SIGLEC1, SIGLEC10, SIGLEC11, SIGLEC12, SIGLEC14, SIGLEC15, SIGLEC16, SIGLEC5, SIGLEC6, SIGLEC7, SIGLEC8, SIGLEC9, SIGLECL1, SIGMAR1, SIRPA, SIRPB1, SIRPB2, SIRPG, SIT1, SLAMF1, SLAMF6, SLAMF7, SLAMF8, SLAMF9, SLC10A1, SLC10A2, SLC10A3, SLC10A4, SLC10A5, SLC10A6, SLC10A7, SLC11A1, SLC11A2, SLC12A1, SLC12A2, SLC12A3
23. SLC12A4, SLC12A5, SLC12A6, SLC12A7, SLC12A8, SLC12A9, SLC13A1, SLC13A2, SLC13A3, SLC13A4, SLC13A5, SLC14A1, SLC14A2, SLC15A1, SLC15A2, SLC15A3, SLC15A4, SLC15A5, SLC16A1, SLC16A10, SLC16A11, SLC16A12, SLC16A13, SLC16A14, SLC16A2, SLC16A3, SLC16A4, SLC16A5, SLC16A6, SLC16A7, SLC16A8, SLC16A9, SLC17A1, SLC17A2, SLC17A3, SLC17A4, SLC17A5, SLC17A6, SLC17A7, SLC17A8, SLC17A9, SLC18A1, SLC18A2, SLC18A3, SLC18B1, SLC19A1, SLC19A2, SLC19A3, SLC1A1, SLC1A2
24. SLC1A3, SLC1A4, SLC1A5, SLC1A6, SLC1A7, SLC20A1, SLC20A2, SLC22A1, SLC22A10, SLC22A11, SLC22A12, SLC22A13, SLC22A14, SLC22A15, SLC22A16, SLC22A17, SLC22A2, SLC22A20P, SLC22A23, SLC22A24, SLC22A25, SLC22A3, SLC22A31, SLC22A4, SLC22A5, SLC22A6, SLC22A7, SLC22A8, SLC22A9, SLC23A1, SLC23A2, SLC23A3, SLC24A1, SLC24A2, SLC24A3, SLC24A4, SLC24A5, SLC25A1, SLC25A10, SLC25A11, SLC25A12, SLC25A13, SLC25A14, SLC25A15, SLC25A16, SLC25A17, SLC25A18, SLC25A19, SLC25A2, SLC25A20
25. SLC25A21, SLC25A22, SLC25A23, SLC25A24, SLC25A25, SLC25A26, SLC25A27, SLC25A28, SLC25A29, SLC25A3, SLC25A30, SLC25A31, SLC25A32, SLC25A33, SLC25A34, SLC25A35, SLC25A36, SLC25A37, SLC25A38, SLC25A39, SLC25A4, SLC25A40, SLC25A41, SLC25A42, SLC25A43, SLC25A44, SLC25A45, SLC25A46, SLC25A47, SLC25A48, SLC25A5, SLC25A51, SLC25A52, SLC25A53, SLC25A6, SLC26A1, SLC26A10P, SLC26A11, SLC26A2, SLC26A3, SLC26A4, SLC26A5, SLC26A6, SLC26A7, SLC26A8, SLC26A9, SLC27A1, SLC27A2, SLC27A3, SLC27A4
26. SLC27A5, SLC27A6, SLC28A1, SLC28A2, SLC28A3, SLC29A1, SLC29A2, SLC29A3, SLC29A4, SLC2A1, SLC2A10, SLC2A11, SLC2A12, SLC2A13, SLC2A14, SLC2A2, SLC2A3, SLC2A4, SLC2A5, SLC2A6, SLC2A7, SLC2A8, SLC2A9, SLC30A1, SLC30A10, SLC30A2, SLC30A3, SLC30A4, SLC30A5, SLC30A6, SLC30A7, SLC30A8, SLC30A9, SLC31A1, SLC31A2, SLC32A1, SLC33A1, SLC34A1, SLC34A2, SLC34A3, SLC35A1, SLC35A2, SLC35A3, SLC35A4, SLC35A5, SLC35B1, SLC35B2, SLC35B3, SLC35B4, SLC35C1
27. SLC35C2, SLC35D1, SLC35D2, SLC35D3, SLC35E1, SLC35E2A, SLC35E2B, SLC35E3, SLC35E4, SLC35F1, SLC35F2, SLC35F3, SLC35F4, SLC35F5, SLC35F6, SLC35G1, SLC35G2, SLC35G3, SLC35G4, SLC35G5, SLC35G6, SLC36A1, SLC36A2, SLC36A3, SLC36A4, SLC37A1, SLC37A2, SLC37A3, SLC37A4, SLC38A1, SLC38A10, SLC38A11, SLC38A2, SLC38A3, SLC38A4, SLC38A5, SLC38A6, SLC38A7, SLC38A8, SLC38A9, SLC39A1, SLC39A10, SLC39A11, SLC39A12, SLC39A13, SLC39A14, SLC39A2, SLC39A3, SLC39A4, SLC39A5
28. SLC39A6, SLC39A7, SLC39A8, SLC39A9, SLC3A1, SLC3A2, SLC40A1, SLC41A1, SLC41A2, SLC41A3, SLC43A1, SLC43A2, SLC43A3, SLC44A1, SLC44A2, SLC44A3, SLC44A4, SLC44A5, SLC45A1, SLC45A2, SLC45A3, SLC45A4, SLC46A1, SLC46A2, SLC46A3, SLC47A1, SLC47A2, SLC48A1, SLC49A3, SLC49A4, SLC4A1, SLC4A10, SLC4A11, SLC4A2, SLC4A3, SLC4A4, SLC4A5, SLC4A7, SLC4A8, SLC4A9, SLC50A1, SLC51A, SLC51B, SLC52A1, SLC52A2, SLC52A3, SLC5A1, SLC5A10, SLC5A11, SLC5A12
29. SLC5A2, SLC5A3, SLC5A4, SLC5A5, SLC5A6, SLC5A7, SLC5A8, SLC5A9, SLC66A1, SLC66A2, SLC66A3, SLC67A1, SLC6A1, SLC6A11, SLC6A12, SLC6A13, SLC6A14, SLC6A15, SLC6A16, SLC6A17, SLC6A18, SLC6A19, SLC6A2, SLC6A20, SLC6A3, SLC6A4, SLC6A5, SLC6A6, SLC6A7, SLC6A8, SLC6A9, SLC7A1, SLC7A10, SLC7A11, SLC7A13, SLC7A14, SLC7A2, SLC7A3, SLC7A4, SLC7A5, SLC7A5P1, SLC7A5P2, SLC7A6, SLC7A7, SLC7A8, SLC7A9, SLC8A1, SLC8A2, SLC8A3, SLC8B1
30. SLC9A1, SLC9A2, SLC9A3, SLC9A4, SLC9A5, SLC9A6, SLC9A7, SLC9A8, SLC9A9, SLC9B1, SLC9B1P1, SLC9B2, SLC9C1, SLC9C2, SLCO1A2, SLCO1B1, SLCO1B3, SLCO1B3-SLCO1B7, SLCO1B7, SLCO1C1, SLCO2A1, SLCO2B1, SLCO3A1, SLCO4A1, SLCO4C1, SLCO5A1, SLCO6A1, SLFN12L, SLITRK1, SLITRK2, SLITRK3, SLITRK4, SLITRK5, SLITRK6, SLMAP, SLN, SMAGP, SMCO1, SMCO2, SMCO3, SMCO4, SMDT1, SMIM1, SMIM10, SMIM11, SMIM12, SMIM13, SMIM14, SMIM15, SMIM17
31. SMIM18, SMIM19, SMIM2, SMIM20, SMIM21, SMIM22, SMIM23, SMIM24, SMIM26, SMIM27, SMIM28, SMIM29, SMIM3, SMIM30, SMIM31, SMIM32, SMIM33, SMIM34, SMIM35, SMIM36, SMIM38, SMIM39, SMIM40, SMIM41, SMIM42, SMIM43, SMIM44, SMIM45, SMIM46, SMIM47, SMIM5, SMIM7, SMIM8, SMIM9, SMLR1, SMO, SMPD2, SMPD4, SNN, SNORC, SNPH, SNX14, SOAT1, SOAT2, SORCS1, SORCS2, SORCS3, SORL1, SORT1, SPAAR
32. SPACA1, SPACA3, SPACA6, SPAG4, SPATA25, SPATA31A1, SPATA31A3, SPATA31A5, SPATA31A6, SPATA31A7, SPATA31C1, SPATA31C2, SPATA31D1, SPATA31D3, SPATA31D4, SPATA31E1, SPATA31F1, SPATA31F3, SPATA31J1, SPATA9, SPCS1, SPCS2, SPCS3, SPEM1, SPEM2, SPEM3, SPG7, SPINT2, SPN, SPNS1, SPNS2, SPNS3, SPPL2A, SPPL2B, SPPL2C, SPPL3, SPRING1, SPTLC1, SPTLC2, SPTLC3, SPTSSA, SPTSSB, SRD5A1, SRD5A2, SRD5A3, SREBF1, SREBF2, SRPRB, SSMEM1, SSPN
33. SSR1, SSR2, SSR3, SSR4, SSTR1, SSTR2, SSTR3, SSTR4, SSTR5, ST14, ST3GAL1, ST3GAL2, ST3GAL3, ST3GAL4, ST3GAL5, ST3GAL6, ST6GAL1, ST6GAL2, ST6GALNAC1, ST6GALNAC2, ST6GALNAC3, ST6GALNAC4, ST6GALNAC5, ST6GALNAC6, ST7, ST7L, ST8SIA1, ST8SIA2, ST8SIA3, ST8SIA4, ST8SIA5, ST8SIA6, STAB1, STAB2, STARD3, STARD3NL, STBD1, STEAP1, STEAP1B, STEAP2, STEAP3, STEAP4, STIM1, STIM2, STIMATE, STING1, STMP1, STOML1, STOML3, STRA6
34. STRIT1, STS, STT3A, STT3B, STUM, STX10, STX12, STX16, STX17, STX18, STX1A, STX1B, STX2, STX3, STX4, STX5, STX6, STX7, STX8, STYK1, SUCNR1, SUCO, SUN1, SUN2, SUN3, SUN5, SURF1, SURF4, SUSD1, SUSD2, SUSD3, SUSD4, SUSD5, SUSD6, SV2A, SV2B, SV2C, SVOP, SVOPL, SYNDIG1, SYNDIG1L, SYNE1, SYNE2, SYNE3, SYNE4, SYNGR1, SYNGR2, SYNGR3, SYNGR4, SYNPR
35. SYP, SYPL1, SYPL2, SYS1, SYT1, SYT10, SYT11, SYT12, SYT13, SYT14, SYT15, SYT2, SYT3, SYT4, SYT5, SYT6, SYT7, SYT8, SYT9, SYVN1, TAAR1, TAAR2, TAAR3P, TAAR5, TAAR6, TAAR8, TAAR9, TACR1, TACR2, TACR3, TACSTD2, TANGO6, TAOK2, TAP1, TAP2, TAPBP, TAPBPL, TAPT1, TARM1, TAS1R1, TAS1R2, TAS1R3, TAS2R1, TAS2R10, TAS2R13, TAS2R14, TAS2R16, TAS2R19, TAS2R2, TAS2R20
36. TAS2R3, TAS2R30, TAS2R31, TAS2R33, TAS2R36, TAS2R38, TAS2R39, TAS2R4, TAS2R40, TAS2R41, TAS2R42, TAS2R43, TAS2R45, TAS2R46, TAS2R5, TAS2R50, TAS2R60, TAS2R7, TAS2R8, TAS2R9, TBC1D20, TBC1D9B, TBXA2R, TBXAS1, TCIRG1, TCP11, TCTA, TCTN2, TCTN3, TECR, TECRL, TEDDM1, TEK, TENM1, TENM2, TENM3, TENM4, TEX2, TEX261, TEX264, TEX28, TEX29, TEX38, TEX46, TEX50, TEX51, TFR2, TFRC, TGFA, TGFBR1
37. TGFBR2, TGFBR3, TGFBR3L, TGOLN2, THBD, THSD1, THSD7A, THSD7B, TIE1, TIGIT, TIMD4, TIMM17A, TIMM17B, TIMM21, TIMM22, TIMM23, TIMM23B, TIMM29, TIMM50, TIMMDC1, TLCD1, TLCD2, TLCD3A, TLCD3B, TLCD4, TLCD5, TLR1, TLR10, TLR2, TLR3, TLR4, TLR5, TLR6, TLR7, TLR8, TLR9, TM2D1, TM2D2, TM2D3, TM4SF1, TM4SF18, TM4SF19, TM4SF20, TM4SF4, TM4SF5, TM6SF1, TM6SF2, TM7SF2, TM7SF3, TM9SF1
38. TM9SF2, TM9SF3, TM9SF4, TMBIM1, TMBIM4, TMBIM6, TMC1, TMC2, TMC3, TMC4, TMC5, TMC6, TMC7, TMC8, TMCC1, TMCC2, TMCC3, TMCO1, TMCO2, TMCO3, TMCO4, TMCO5A, TMCO5B, TMCO6, TMDD1, TMED1, TMED10, TMED2, TMED3, TMED4, TMED5, TMED6, TMED7, TMED9, TMEFF1, TMEFF2, TMEM100, TMEM101, TMEM102, TMEM104, TMEM105, TMEM106A, TMEM106B, TMEM106C, TMEM107, TMEM108, TMEM109, TMEM11, TMEM114, TMEM115
39. TMEM116, TMEM117, TMEM119, TMEM120A, TMEM120B, TMEM121, TMEM123, TMEM125, TMEM126A, TMEM126B, TMEM127, TMEM128, TMEM129, TMEM130, TMEM131, TMEM131L, TMEM132A, TMEM132B, TMEM132C, TMEM132D, TMEM132E, TMEM134, TMEM135, TMEM138, TMEM139, TMEM140, TMEM141, TMEM143, TMEM144, TMEM145, TMEM147, TMEM14A, TMEM14B, TMEM14C, TMEM14DP, TMEM14EP, TMEM150A, TMEM150B, TMEM150C, TMEM151A, TMEM151B, TMEM154, TMEM156, TMEM158, TMEM160, TMEM161A, TMEM161B, TMEM163, TMEM164, TMEM165
40. TMEM167A, TMEM167B, TMEM168, TMEM169, TMEM17, TMEM170A, TMEM170B, TMEM171, TMEM174, TMEM175, TMEM176A, TMEM176B, TMEM177, TMEM178A, TMEM178B, TMEM179, TMEM179B, TMEM18, TMEM181, TMEM182, TMEM183A, TMEM183BP, TMEM184A, TMEM184B, TMEM184C, TMEM185A, TMEM185B, TMEM186, TMEM187, TMEM19, TMEM190, TMEM191A, TMEM191B, TMEM191C, TMEM192, TMEM196, TMEM198, TMEM200A, TMEM200B, TMEM200C, TMEM201, TMEM202, TMEM203, TMEM204, TMEM205, TMEM207, TMEM208, TMEM209, TMEM210, TMEM212
41. TMEM213, TMEM214, TMEM215, TMEM216, TMEM217, TMEM217B, TMEM218, TMEM219, TMEM220, TMEM221, TMEM222, TMEM223, TMEM225, TMEM225B, TMEM229A, TMEM229B, TMEM230, TMEM231, TMEM232, TMEM233, TMEM234, TMEM235, TMEM236, TMEM237, TMEM238, TMEM238L, TMEM239, TMEM240, TMEM241, TMEM242, TMEM243, TMEM244, TMEM245, TMEM247, TMEM248, TMEM249, TMEM25, TMEM250, TMEM252, TMEM253, TMEM254, TMEM255A, TMEM255B, TMEM256, TMEM258, TMEM259, TMEM26, TMEM260, TMEM262, TMEM263
42. TMEM265, TMEM266, TMEM267, TMEM268, TMEM269, TMEM270, TMEM271, TMEM272, TMEM273, TMEM275, TMEM276, TMEM278, TMEM30A, TMEM30B, TMEM30CP, TMEM31, TMEM33, TMEM35A, TMEM35B, TMEM37, TMEM38A, TMEM38B, TMEM39A, TMEM39B, TMEM40, TMEM41A, TMEM41B, TMEM42, TMEM43, TMEM44, TMEM45A, TMEM45B, TMEM47, TMEM50A, TMEM50B, TMEM51, TMEM52, TMEM52B, TMEM53, TMEM54, TMEM59, TMEM59L, TMEM60, TMEM61, TMEM62, TMEM63A, TMEM63B, TMEM63C, TMEM64, TMEM65
43. TMEM67, TMEM68, TMEM69, TMEM70, TMEM71, TMEM72, TMEM74, TMEM74B, TMEM78, TMEM79, TMEM80, TMEM81, TMEM82, TMEM86A, TMEM86B, TMEM87A, TMEM87B, TMEM88, TMEM89, TMEM8B, TMEM9, TMEM91, TMEM92, TMEM94, TMEM95, TMEM97, TMEM98, TMEM9B, TMIE, TMIGD1, TMIGD2, TMIGD3, TMPO, TMPPE, TMPRSS11A, TMPRSS11B, TMPRSS11D, TMPRSS11E, TMPRSS11F, TMPRSS12, TMPRSS13, TMPRSS15, TMPRSS2, TMPRSS3, TMPRSS4, TMPRSS5, TMPRSS6, TMPRSS7, TMPRSS9, TMTC1
44. TMTC2, TMTC3, TMTC4, TMUB1, TMUB2, TMX1, TMX2, TMX3, TMX4, TNF, TNFRSF10A, TNFRSF10B, TNFRSF10D, TNFRSF11A, TNFRSF12A, TNFRSF13B, TNFRSF13C, TNFRSF14, TNFRSF17, TNFRSF18, TNFRSF19, TNFRSF1A, TNFRSF1B, TNFRSF21, TNFRSF25, TNFRSF4, TNFRSF8, TNFRSF9, TNFSF10, TNFSF11, TNFSF12, TNFSF13B, TNFSF14, TNFSF15, TNFSF18, TNFSF4, TNFSF8, TNFSF9, TNMD, TOMM20, TOMM20L, TOMM22, TOMM40, TOMM40L, TOMM5, TOMM7, TOMM70, TOMT, TOR1AIP1, TOR1AIP2
45. TOR4A, TP53I11, TP53I13, TPBG, TPBGL, TPCN1, TPCN2, TPO, TPRA1, TPSG1, TPST1, TPST2, TPTE, TPTE2, TRABD2A, TRABD2B, TRAF3IP3, TRAM1, TRAM1L1, TRAM2, TRARG1, TRAT1, TRDN, TREM1, TREM2, TREML1, TREML2, TRHDE, TRHR, TRIL, TRIM13, TRIM59, TRIQK, TRPA1, TRPC1, TRPC3, TRPC4, TRPC5, TRPC6, TRPC7, TRPM1, TRPM2, TRPM3, TRPM4, TRPM5, TRPM6, TRPM7, TRPM8, TRPV1, TRPV2
46. TRPV3, TRPV4, TRPV5, TRPV6, TSBP1, TSHR, TSNARE1, TSPAN1, TSPAN10, TSPAN11, TSPAN12, TSPAN13, TSPAN14, TSPAN15, TSPAN16, TSPAN17, TSPAN18, TSPAN19, TSPAN2, TSPAN3, TSPAN31, TSPAN32, TSPAN33, TSPAN4, TSPAN5, TSPAN6, TSPAN7, TSPAN8, TSPAN9, TSPO, TSPO2, TTMP, TTTY13, TTYH1, TTYH2, TTYH3, TUG1, TUNAR, TUSC3, TVP23A, TVP23B, TVP23C, TXNDC11, TXNDC15, TYR, TYRO3, TYROBP, TYRP1, UBAC2, UBE2J1
47. UBE2J2, UBIAD1, UBR3, UBXN8, UCP1, UCP2, UCP3, UGCG, UGT1A1, UGT1A10, UGT1A3, UGT1A4, UGT1A5, UGT1A6, UGT1A7, UGT1A8, UGT1A9, UGT2A1, UGT2A2, UGT2A3, UGT2B10, UGT2B11, UGT2B15, UGT2B17, UGT2B28, UGT2B4, UGT2B7, UGT3A1, UGT3A2, UGT8, UMODL1, UNC50, UNC5A, UNC5B, UNC5C, UNC5CL, UNC5D, UNC79, UNC80, UNC93A, UNC93B1, UPK1A, UPK1B, UPK2, UPK3A, UPK3B, UPK3BL1, UPK3BL2, UQCC3, UQCC4
48. UQCC5, UQCC6, UQCR10, UQCR11, UQCRFS1, UQCRFS1P1, UQCRQ, USE1, USH2A, USP19, UST, UTS2R, UXS1, VAMP1, VAMP2, VAMP3, VAMP4, VAMP5, VAMP7, VAMP8, VANGL1, VANGL2, VAPA, VAPB, VASN, VCAM1, VDAC1, VEZT, VIPR1, VIPR2, VKORC1, VKORC1L1, VLDLR, VMA12, VMA21, VMP1, VN1R1, VN1R17P, VN1R2, VN1R3, VN1R4, VN1R5, VOPP1, VPS35L, VRK2, VSIG1, VSIG10, VSIG10L, VSIG10L2, VSIG2
49. VSIG4, VSIG8, VSIR, VSTM1, VSTM2B, VSTM4, VSTM5, VTCN1, VTI1A, VTI1B, WBP1L, WDR83OS, WFS1, WLS, WSCD1, WSCD2, XCR1, XG, XK, XKR3, XKR4, XKR5, XKR6, XKR7, XKR8, XKR9, XKRX, XKRY, XPR1, XXYLT1, XYLT1, XYLT2, YIF1A, YIF1B, YIPF1, YIPF2, YIPF3, YIPF4, YIPF5, YIPF6, YIPF7, YWHAH-AS1, ZACN, ZAN, ZDHHC1, ZDHHC11, ZDHHC11B, ZDHHC12, ZDHHC13, ZDHHC14
50. ZDHHC15, ZDHHC16, ZDHHC17, ZDHHC18, ZDHHC19, ZDHHC2, ZDHHC20, ZDHHC21, ZDHHC22, ZDHHC23, ZDHHC24, ZDHHC3, ZDHHC4, ZDHHC5, ZDHHC6, ZDHHC7, ZDHHC8, ZDHHC9, ZFPL1, ZFYVE27, ZMPSTE24, ZNF593OS, ZNRF3, ZNRF4, ZP1, ZP2, ZP3, ZP4, ZPLD1